CycA-Cdk1
Signalling relations curated in SPIKE. Organism: Homo sapiens.
Involved in G1/S transition

Complex with members: CCNA2, CDK1
Downstream: CycA-Cdk1 inhibits (-) APC/C-FZR1 by phosphorylation, acting on FZR1 [Bassermann 2009, PMID 19680264]
Downstream: CycA-Cdk1 activates (+) RBBP8 by phosphorylation [Huertas 2009, PMID 19202191]